Pathway figure: Cross-talk between oestrogen (ER) and epidermal growth factor receptor (EGFR)/insulin-like growth factor 1 receptor (IGF-1R) signalling pathway and cyclin-dependent kinase (CDK)4/6 function
Paper: CDK4/6 inhibitors in the treatment of patients with breast cancer: summary of a multidisciplinary round-table discussion. Matthias Preusser, et al. ESMO Open. 2018;3(5):e000368. PMC6109817, Figure 2
Automatic matches of the figure's words to Homo sapiens gene names (unchecked): IGF1R, MTOR, CDK4

Caption: Cross-talk between oestrogen (ER) and epidermal growth factor receptor (EGFR)/insulin-like growth factor 1 receptor (IGF-1R) signalling pathway and cyclin-dependent kinase (CDK)4/6 function. Adapted with permission from Springer Nature: Di Cosimo S and Baselga J. Copyright 2010. HER2-1, human epidermal growth factor receptor 2; mTOR, mammalian target of rapamycin; PI3K, phosphatidylinositol 3-kinase.
